Inhibition, Nuclear factor kappa B (NF-kB) leads to Activation, Caspase 8 pathway
Key event relationship 1828, AOP-Wiki
Upstream event: Inhibition, Nuclear factor kappa B (NF-kB)
Downstream event: Activation, Caspase 8 pathway

Part of:
- IKK complex inhibition leading to liver injury (AOP 278)

Description:
The downstream targets of NFkB are genes involved in cell survival and proliferation. When NFkB is inhibited, less of these cell survival genes will be transcribed, making the cell more susceptible for cell death pathways, like the caspase 8 pathway. (Frederiksson, 2012).In other words, lack of NFkB inhibition will lead to no inhibition of the capase pathway.

Biological plausibility:
It has been well established that NFkB inhibits apoptosis. This is shown in the following reviews:
(Oeckinghaus et al. 2011) RIP1 dependent signaling pathways
(Kruidering & Evan 2000) Mechanisms of caspase 8
(Brenner et al. 2015) TNF induced necroptosis via procaspase8 and RIPK1
(Hayden & Ghosh 2012) Extensive review NFkB

Empirical evidence:
Experiments supporting the plausibility
In vitro
TNF induced NFkB activation is not impaired in caspases 8 deficient (or FLIP deficient) MEFs, but caspase 8 is required for TNF to cause cell death. (Moujalled et al. 2012)
Griseofulvin: Inhibit NFkB signaling in combination with TNF measured by ICAM1 reduction in HepG2. Also shows synergistic cell death with TNF. Knockdown of Caspase8 rescued the cell from apoptosis (Huppelschoten 2017).
Diclofenac: Inhibit NFkB signaling in combination with TNF measured by ICAM1 reduction in HepG2. Also shows synergistic cell death with TNF. Knockdown of Caspase8 rescued the cell from apoptosis (Huppelschoten 2017).
Valproic acid: Synergistic cell death with TNF, rescues upon caspase8 knockdown in HepG2. VPA inhibit Nfkb-pathway in HepG2? [Testing planned].

Uncertainties and inconsistencies:
Caspase 8 activation leads to cell death but this is blocked in healthy cells by NFkB (Murphy 2012).
The balance between NfkB activation and cell death is complicated and includes crosstalk between several pathways. For example, not only target genes of NFkB signaling can induce survival, but also RIPK1 signaling with pro caspase8 block necrosis. (Brenner et al. 2015)
(Dondelinger et al. 2015) IKK subunits alpha and beta phosphorylate RIPK1, thereby inducing apoptosis via FADD/caspase-8: IKK inactivation induces cell death via RIPK1. NFkB is indeed inhibited and induces cell death, however, in parallel, RIPK1 dependent cell death is quicker. This pathway is also activated by IKK complex inactivation.

References:
Oeckinghaus, A., Hayden, M.S. & Ghosh, S., 2011. Crosstalk in NF-κB signaling pathways. Nature Immunology, 12(8), pp.695–708. Available at: http://www.nature.com/doifinder/10.1038/ni.2065.
Kruidering, M. & Evan, G., 2000. Caspase-8 in Apoptosis: The Beginning of “The End”? IUBMB Life, 50(2), pp.85–90. Available at: http://doi.wiley.com/10.1080/713803693.
Brenner, D., Blaser, H. & Mak, T.W., 2015. Regulation of tumour necrosis factor signalling: Live or let die. Nature Reviews Immunology, 15(6), pp.362–374. Available at: http://dx.doi.org/10.1038/nri3834.
Hayden, M.S. & Ghosh, S., 2012. NF-kB, the first quarter-century: remarkable progress and outstanding questions. , pp.203–234.
Moujalled, D.M. et al., 2012. In mouse embryonic fibroblasts, neither caspase-8 nor cellular FLICE-inhibitory protein (FLIP) is necessary for TNF to activate NF-?B, but caspase-8 is required for TNF to cause cell death, and induction of FLIP by NF-?B is required to prevent it. Cell Death and Differentiation, 19(5), pp.808–815. Available at: http://dx.doi.org/10.1038/cdd.2011.151.
Huppelschoten, S., 2017. Dynamics of TNFalpha signaling and drug-related liver toxicity. Leiden University.
Murphy, K., 2012. Jayneway’s Immunology 8th ed.,
Dondelinger, Y. et al., 2015. NF-κB-Independent Role of IKKα/IKKβ in Preventing RIPK1 Kinase-Dependent Apoptotic and Necroptotic Cell Death during TNF Signaling. Molecular Cell, 60(1), pp.63–76.